ExsD (exsD, PA1714)

Organism: Pseudomonas aeruginosa PAO1
Location: Unknown
General function: negative regulation of protein secretion, negative regulation of transcription, DNA-templated, negative regulation of DNA binding, negative regulation of protein binding, cellular response to calcium ion

Gene Ontology
Process: negative regulation of protein secretion; negative regulation of transcription, DNA-templated; negative regulation of DNA binding; negative regulation of protein binding; cellular response to calcium ion